Extracellular pH‐sensitive ion channels in the PNS
The function and regulation of acid‐sensing ion channels (ASICs) and the epithelial Na+ channel (ENaC): IUPHAR Review 19. Emilie Boscardin, et al. Br J Pharmacol. 2016 Sep;173(18):2671-2701. PMC4995293, F5

Extracellular pH‐sensitive ion channels in the PNS. Illustration based on experiments performed in small‐diameter DRG neurons innervating peripheral organs. The scheme indicates the pathway of a signal from the sensory nerve terminals in an organ (in the example the heart) to the spinal cord and the brain and focuses on two specific locations, the peripheral nerve terminal (left) and the signalling along the sensory nerve axon (right). Only the ion channels that are modulated by pHe on the nerve terminal and along the axon are shown, indicated by the symbols ‘+’ (stimulation by lowering of pHe) and ‘−‘ (inhibition by lowering of pHe). Red symbols indicate that this modulation increases excitability, and blue symbols indicate that it decreases excitability. The number of symbols correlates with the pH‐dependence of the regulation (Table ) as indicated at the bottom of the figure.

Possible Homo sapiens genes, matched automatically to the figure's text: KCNQ3, KCNQ2, TRPV1
